Organism: Saccharomyces cerevisiae S288C
Location: Membrane; Multi-pass membrane protein
General function: Involved in cation transmembrane transporter activity
Specific function: This protein is required for high-affinity potassium transport

Metabolites:
potassium atom; hydron

Gene Ontology:
Component: cell part; membrane part; intrinsic to membrane; integral to membrane
Function: transmembrane transporter activity; substrate-specific transmembrane transporter activity; ion transmembrane transporter activity; cation transmembrane transporter activity; inorganic cation transmembrane transporter activity; monovalent inorganic cation transmembrane transporter activity; potassium ion transmembrane transporter activity; transporter activity
Process: transmembrane transport; establishment of localization; transport; ion transport; cation transport; monovalent inorganic cation transport; potassium ion transport

References:
PMID 3043197, PMID 8948101, PMID 8641269, PMID 17330950, PMID 18407956

Protein: High-affinity potassium transport protein (TRK1, YJL129C, UniProt P12685)